Relations of Homo sapiens DOCK9 in Comparative Toxicogenomics Database, through Pathway Commons
Gene-to-gene relations here were derived automatically, often by joining two papers through a shared chemical. They need not mean that one gene acts on the other.

DOCK9 has its expression controlled by ESR2 [PMID 19059307]; NOG [PMID 27188386].
DOCK9 has its state changed by AQP7 [PMID 11972053, 32406909]; AQP9 [PMID 11972053, 19341753, 32406909]; AS3MT [PMID 28537708, 32406909]; CTSL [PMID 23968587, 32406909]; GSTO1 [PMID 16930657, 32406909]; PNP [PMID 12928150, 19248796, 32406909]; SLCO1B1 [PMID 16479312, 32406909].
DOCK9 is affected by (-)-epigallocatechin 3-gallate [PMID 22079256]; 2,2',4,4'-Tetrabromodiphenyl ether [PMID 31675489]; 2,4,6-tribromophenol [PMID 31675489]; 2,4-dibromophenyl 2,4,6-tribromophenyl ether [PMID 31675489]; 2-palmitoylglycerol [PMID 37199045]; 4,4'-sulfonyldiphenol [PMID 31601247]; FR900359 [PMID 37730182]; Lactic Acid [PMID 30851411]; N(alpha)-methyl-L-tryptophan [PMID 31054353]; acrolein [PMID 32699268]; aflatoxin B1 [PMID 27153756, 30157460]; all-trans-retinoic acid [PMID 16788091, 21934132]; alpha-pinene [PMID 32699268]; aristolochic acid A [PMID 33212167]; arsenite(3-) [PMID 32406909]; benzo[a]pyrene diol epoxide I [PMID 20382639]; benzo[e]pyrene [PMID 30157460]; bis(2-ethylhexyl) phthalate [PMID 31163220]; bisphenol A [PMID 31601247, 33670352]; butanal [PMID 26079696]; cobalt dichloride [PMID 19320972]; crocidolite asbestos [PMID 25351596]; decabromodiphenyl ether [PMID 31675489]; dorsomorphin [PMID 27188386]; doxorubicin [PMID 29803840].
DOCK9 is affected by formaldehyde [PMID 23649840]; fulvestrant [PMID 31601247]; gold molecular entity [PMID 34973136]; lead(0) [PMID 28903495]; mercury dibromide [PMID 26272509, 27188386]; methapyrilene [PMID 30157460]; methylarsonous acid [PMID 24625837]; methylmercury chloride [PMID 23179753, 28001369]; nickel atom [PMID 24768652, 25583101]; ozone [PMID 32699268]; panobinostat [PMID 26272509, 27188386]; pentanal [PMID 26079696]; phenylmercury acetate [PMID 26272509, 27188386]; potassium chromate [PMID 22079256]; raloxifene hydrochloride [PMID 19059307]; silicon dioxide [PMID 25351596]; sodium arsenite [PMID 33939924]; tamoxifen [PMID 19059307]; testosterone [PMID 33359661]; trichostatin A [PMID 24935251, 26272509, 27188386]; valproic acid [PMID 21427059, 23179753, 24383497, 24935251, 26272509, 27188386 and 2 more]; volatile organic compound [PMID 32699268].
DOCK9 is in a complex with CAPRIN1; G3BP1.